# Pyridoxal-5-phosphate (SMP0516248)

Organism: Bacillus subtilis
Category: Metabolite Pathway / Metabolic

## Summary
The pyridoxal-5-phosphate (PLP) effector pathway is involved in the catabolism of γ-aminobutyric acid (GABA) and is regulated by the transcriptional activator GabR. PLP, the active form of vitamin B6, serves as a cofactor for GabR, enabling it to control expression of genes required for GABA utilization. Bacillus subtilis GabR is a transcriptional regulator consisting of a helix-turn-helix N-terminal DNA-binding domain, a pyridoxal 5'-phosphate (PLP)-binding C-terminal domain that has a structure homologous to aminotransferases, and a linker of 29 amino acid residues. In the presence of γ-aminobutyrate (GABA), GabR activates the transcription of gabT and gabD, which encode GABA aminotransferase and succinate semialdehyde dehydrogenase, respectively. GabR is a PLP-dependent transcription factor of the MocR/GabR family. It binds to the promoter region of GABA catabolic genes and activates their transcription in response to GABA and PLP availability. This regulation ensures that GABA metabolism is induced only when both substrate (GABA) and cofactor (PLP) are present. Key genes in the GabR regulog include: gabT – Encodes GABA transaminase, a PLP-dependent enzyme that catalyzes the conversion of GABA to succinate semialdehyde, linking GABA catabolism to the TCA cycle. gabP – Encodes a GABA permease, responsible for importing GABA into the cell for metabolism. gabD – Encodes succinate semialdehyde dehydrogenase, which converts succinate semialdehyde into succinate, a direct intermediate of the TCA cycle.

## Proteins
cAMP-activated global transcriptional regulator CRP; 4-aminobutyrate aminotransferase; Transcriptional regulator

## Genes in the diagram
crp, gabT, gabP, gabD, gabR

## Compounds and other labels in the diagram
Activator binding site; D-Glucose; Gluconeogenesis; L-Malic acid; operator; Promoter; Protein; Pyridoxal 5'-phosphate; Pyridoxine; terminator; transcriptional regulator

## References
PMID 25911692, PMID 39720892, PMID 6280141, PMID 6280140, PMID 9278503